A KEGG ortholog group

Functional classification
* KEGG Orthology (KO) > Brite Hierarchies > Protein families: metabolism > Peptidases and inhibitors
* Peptidases and inhibitors > Serine peptidases > Family S54: Rhomboid family

Name of this ortholog: rhomboid domain-containing protein 2
KEGG ortholog K09652
Symbol: RHBDD2, RHBDL7

Genes in model organisms
* Homo sapiens (human): RHBDD2
* Mus musculus (house mouse): Rhbdd2
* Rattus norvegicus (rat): Rhbdd2
* Danio rerio (zebrafish): rhbdd2

Cross-references
* TC: 9.B.104.4.4

References
* Abba MC et al. Rhomboid domain containing 2 (RHBDD2): a novel cancer-related gene over-expressed in breast cancer. Biochim Biophys Acta 1792:988-97 (2009) PMID:19616622
